SynGO synapse annotation of NPTXR
Organism: Homo sapiens
Type: Gene Ontology causal activity model
Rationale: Presynaptic NPR directly binds to the GluA1-N terminal extracellular domain and stimulates assembly of both excitatory and inhibitory postsynaptic sites. Loss of NPR suppressed surface GluA1 levels, and impaired excitatory synaptic transmission, without affecting synapse numbers. Fig.2 shows that NPR binds the GluA1-NTD. Fig.3: NPR, NP1, and NARP binding enhances GluA1 function.. Experimental description: Mouse hippocampal neurons were prepared. 23/6/2017 Pim -All overexpression constructs are of human species: "The constructs encoding cDNAs of hNPR (HsCD00083063), hNP1 (HsCD00296108), and hNARP (HsCD00040444) were obtained from PlasmID (http://plasmid.med.harvard.edu/PLASMID/)." - Species of GluA1-NTD overexpressed protein is not mentioned.
Gene products: NPTXR

Annotated activities:
1. activity of NPTXR [cell-based assay, direct assay, electrophysiology assay, over expression analysis: PMID 27986928]
   part of: obsolete regulation of postsynaptic neurotransmitter receptor activity (occurs in glutamatergic synapse (part of brain)) [PMID 27986928]